Data on one enzyme class from the literature (BRENDA)
Reaction: 2-formylbenzoate + NAD+ + H2O = o-phthalic acid + NADH + H+
Natural substrates and products in Alcaligenes faecalis: 2-carboxybenzaldehyde + NAD+ + H2O -> o-phthalic acid + NADH + H+ (the enzyme is involved in phenanthrene degradation, enzyme is inducible, increase in enzyme level by growth on phenanthrene) [Kiyohara 1981]
Substrates and products in Alcaligenes faecalis: 2-carboxybenzaldehyde + NAD+ + H2O -> o-phthalic acid + NADH + H+ (high specificity for 2-carboxybenzaldehyde as its substrate and for NAD+ as its electron acceptor) [Kiyohara 1981]; no activity with benzaldehyde, salicylaldehyde, iso-phthalaldehyde, 4-carboxybenzaldehyde and propionaldehyde [Kiyohara 1981]
Cofactors in Alcaligenes faecalis: NAD+ (high specificity for NAD+ as electron acceptor) [Kiyohara 1981]
Inhibitors (-) in Alcaligenes faecalis: 2-naphthoaldehyde (0.2 mM, 34.6% inhibition) [Kiyohara 1981]; 4-carboxybenzaldehyde (0.2 mM, 38.5% inhibition) [Kiyohara 1981]; acetaldehyde (0.2 mM, 34.6% inhibition) [Kiyohara 1981]; Ag+ (1 mM, complete inhibition) [Kiyohara 1981]; Co2+ (1 mM, 40.2% inhibition) [Kiyohara 1981]; Cu2+ (1 mM, complete inhibition) [Kiyohara 1981]; Hg2+ (1 mM, 17.5% inhibition) [Kiyohara 1981]; iso-phthalaldehyde (0.2 mM, 23.8% inhibition) [Kiyohara 1981]; o-nitrobenzaldehyde (0.2 mM, 58.1% inhibition) [Kiyohara 1981]; o-phthalaldehyde (0.2 mM, 91.4% inhibition) [Kiyohara 1981]; p-chloromercuribenzoate (1 mM, complete inhibition) [Kiyohara 1981]; p-dimethylamino benzaldehyde (0.2 mM, 32.7% inhibition) [Kiyohara 1981]; propionaldehyde (0.2 mM, 31.7% inhibition) [Kiyohara 1981]; Protocatechualdehyde (0.2 mM, 23.1% inhibition) [Kiyohara 1981]; Salicylaldehyde (0.2 mM, 23.1% inhibition) [Kiyohara 1981]; SDS (1 mM, 44.3% inhibition) [Kiyohara 1981]; vertraldehyde (0.2 mM, 13.5% inhibition) [Kiyohara 1981]; Zn2+ (1 mM, 71.7% inhibition) [Kiyohara 1981]
KM in Alcaligenes faecalis: 0.054 mM for 2-carboxybenzaldehyde (pH 8.0, 30°C) [Kiyohara 1981]; 0.14 mM for NAD+ (pH 8.0, 30°C) [Kiyohara 1981]
Specific activity in Alcaligenes faecalis: 130.6 µmol/min/mg [Kiyohara 1981]
Source tissue in Alcaligenes faecalis: culture condition:phenanthrene-grown cell [Kiyohara 1981]
Subunits in Alcaligenes faecalis: tetramer (4 * 41000, SDS-PAGE) [Kiyohara 1981]
Molecular weight in Alcaligenes faecalis: 41000 Da (4 * 41000, SDS-PAGE) [Kiyohara 1981]; 158000 Da (gel filtration) [Kiyohara 1981]
pH optimum in Alcaligenes faecalis: 8 [Kiyohara 1981]
pH range in Alcaligenes faecalis: 7-8.6 (pH 7.0: about 60% of maximal activity, pH 8.6: about 70% of maximal activity) [Kiyohara 1981]
Temperature optimum in Alcaligenes faecalis: 30 °C [Kiyohara 1981]
Thermal stability in Alcaligenes faecalis: 30 °C (10 min, no loss of activity below 30°C) [Kiyohara 1981]; 40 °C (10 min, 25% loss of activity) [Kiyohara 1981]; 50 °C (10 min, 94% loss of activity) [Kiyohara 1981]; 60 °C (10 min, complete loss of activity) [Kiyohara 1981]
Storage in Alcaligenes faecalis: 4°C, activity in phosphate buffer is labile, 1 mM DTT stabilizes [Kiyohara 1981]
Natural substrates and products in Nocardioides sp.: 2-carboxybenzaldehyde + NAD+ + H2O -> o-phthalic acid + NADH + H+ (the enzyme is involved in phenanthrene degradation) [Iwabuchi 1997]
Substrates and products in Nocardioides sp.: 2-carboxybenzaldehyde + NAD+ + H2O -> o-phthalic acid + NADH + H+ [Iwabuchi 1997]; 2-nitrobenzaldehyde + NAD+ + H2O -> ? [Iwabuchi 1997]; no activity with: 3-carboxybenzaldehyde, 4-carboxybenzaldehyde, benzaldehyde, salicylaldehyde, 2-methylbenzaldehyde, 2-chlorobenzaldehyde, 2-fluorobenzaldehyde, 2-benzaldehydesulfonate, 2-methoxybenzaldehyde, 1-hydroxy-2-naphthoaldehyde and n-hexylaldehyde [Iwabuchi 1997]
Cofactors in Nocardioides sp.: NAD+ [Iwabuchi 1997]
Inhibitors (-) in Nocardioides sp.: Ca2+ (10 mM, about 30% inhibition) [Iwabuchi 1997]; EDTA (10 mM, 28% inhibition) [Iwabuchi 1997]; ethylenedioxybis(ethylamine)-N,N,N',N'-tetraacetic acid (10 mM, 14% inhibition) [Iwabuchi 1997]; Mg2+ (10 mM, about 30% inhibition) [Iwabuchi 1997]; Mn2+ (10 mM, about 30% inhibition) [Iwabuchi 1997]; less than 15% inhibition in presence of 10 mM Zn2+, Co2+ or Cu2+ [Iwabuchi 1997]
KM in Nocardioides sp.: 0.083 mM for NAD+ (pH 9.4, 25°C) [Iwabuchi 1997]; 0.1 mM for 2-carboxybenzaldehyde (pH 9.4, 25°C) [Iwabuchi 1997]; 2.8 mM for 2-carboxybenzaldehyde (pH 9.4, 25°C) [Iwabuchi 1997]
kcat in Nocardioides sp.: 32 s-1 for NAD+ (pH 9.4, 25°C) [Iwabuchi 1997]; 39 s-1 for 2-carboxybenzaldehyde (pH 9.4, 25°C) [Iwabuchi 1997]; 48 s-1 for 2-nitrobenzaldehyde (pH 9.4, 25°C) [Iwabuchi 1997]
Source tissue in Nocardioides sp.: culture condition:phenanthrene-grown cell [Iwabuchi 1997]
Subunits in Nocardioides sp.: tetramer (4 * 53000, SDS-PAGE) [Iwabuchi 1997]
Molecular weight in Nocardioides sp.: 53000 Da (4 * 53000, SDS-PAGE) [Iwabuchi 1997]; 205000 Da (gel filtration) [Iwabuchi 1997]
pH optimum in Nocardioides sp.: 9 [Iwabuchi 1997]
Temperature optimum in Nocardioides sp.: 40 °C [Iwabuchi 1997]
Cloning in Nocardioides sp.: expression in Escherichia coli [Iwabuchi 1997]
Natural substrates and products in Nocardioides sp. KP7: 2-carboxybenzaldehyde + NAD+ + H2O -> o-phthalic acid + NADH + H+ (the enzyme is involved in phenanthrene degradation) [Iwabuchi 1997]
Substrates and products in Nocardioides sp. KP7: 2-carboxybenzaldehyde + NAD+ + H2O -> o-phthalic acid + NADH + H+ [Iwabuchi 1997]; 2-nitrobenzaldehyde + NAD+ + H2O -> ? [Iwabuchi 1997]; no activity with: 3-carboxybenzaldehyde, 4-carboxybenzaldehyde, benzaldehyde, salicylaldehyde, 2-methylbenzaldehyde, 2-chlorobenzaldehyde, 2-fluorobenzaldehyde, 2-benzaldehydesulfonate, 2-methoxybenzaldehyde, 1-hydroxy-2-naphthoaldehyde and n-hexylaldehyde [Iwabuchi 1997]
Natural substrates and products in Alcaligenes faecalis AFK2: 2-carboxybenzaldehyde + NAD+ + H2O -> o-phthalic acid + NADH + H+ (the enzyme is involved in phenanthrene degradation, enzyme is inducible, increase in enzyme level by growth on phenanthrene) [Kiyohara 1981]
Substrates and products in Alcaligenes faecalis AFK2: 2-carboxybenzaldehyde + NAD+ + H2O -> o-phthalic acid + NADH + H+ (high specificity for 2-carboxybenzaldehyde as its substrate and for NAD+ as its electron acceptor) [Kiyohara 1981]; no activity with benzaldehyde, salicylaldehyde, iso-phthalaldehyde, 4-carboxybenzaldehyde and propionaldehyde [Kiyohara 1981]

Enzyme: EC 1.2.1.78: 2-formylbenzoate dehydrogenase.
Class: Oxidoreductases > Acting on the aldehyde or oxo group of donors > With NAD+ or NADP+ as acceptor
Synonyms: 2CBAL dehydrogenase, phdK
KEGG pathways: Microbial metabolism in diverse environments; Polycyclic aromatic hydrocarbon degradation
Protein in Alcaligenes faecalis: studied in [Kiyohara 1981]
Names used in Alcaligenes faecalis: 2CBAL dehydrogenase [Kiyohara 1981]
Protein in Nocardioides sp.: phdK (Q79EM7) [Iwabuchi 1997]
Names used in Nocardioides sp.: phdK [Iwabuchi 1997]
Protein in Nocardioides sp. KP7: phdK (Q79EM7) [Iwabuchi 1997]
Protein in Alcaligenes faecalis AFK2: studied in [Kiyohara 1981]

References:
[Iwabuchi 1997] Iwabuchi, T.; Harayama, S. Biochemical and genetic characterization of 2-carboxybenzaldehyde dehydrogenase, an enzyme involved in phenanthrene degradation by Nocardioides sp. strain KP7 (1997), J. Bacteriol., 179, 6488-6494.
[Kiyohara 1981] Kiyohara, H.; Nagao, K.; Yano, K. Isolation and some properties of NAD-linked 2-carboxybenzaldehyde dehydrogenase in Alcaligenes faecalis AFK 2 grown on phenanthrene (1981), J. Gen. Appl. Microbiol., 27, 443-455.